# Melatonin
Organism: Homo sapiens

Receptors in cell-cell communication lists:
MTNR1A (Melatonin receptor type 1A): listed by MEBOCOST; metabolite receptor; PMID 26067916
MTNR1B (Melatonin receptor type 1B): listed by MEBOCOST; metabolite receptor; PMID 28708046, 19651812, 25132852, 25160745, 33220095, 31901302, 29590381, 26440713